BioModels BIOMD0000000003: Goldbeter1991 - Min Mit Oscil

Organism: Amphibia
Publication: PMID 1833774
Annotated as: Reactome REACT_152, KEGG hsa04110, GO:0000278

Goldbeter1991 - Min Mit Oscil
Minimal cascade model for the mitotic oscillator involving cyclin and cdc2 kinase.
This model has been generated by MathSBML 2.4.6 (14-January-2005) 14-January-2005 18:33:39.806932.
This model is described in the article:
A minimal cascade model for the mitotic oscillator involving cyclin and cdc2 kinase.
Goldbeter A.
Proc. Natl. Acad. Sci. U.S.A. 1991; 88(20):9107-11
Abstract:
A minimal model for the mitotic oscillator is presented. The model, built on recent experimental advances, is based on the cascade of post-translational modification that modulates the activity of cdc2 kinase during the cell cycle. The model pertains to the situation encountered in early amphibian embryos, where the accumulation of cyclin suffices to trigger the onset of mitosis. In the first cycle of the bicyclic cascade model, cyclin promotes the activation of cdc2 kinase through reversible dephosphorylation, and in the second cycle, cdc2 kinase activates a cyclin protease by reversible phosphorylation. That cyclin activates cdc2 kinase while the kinase triggers the degradation of cyclin has suggested that oscillations may originate from such a negative feedback loop [Félix, M. A., Labbé, J. C., Dorée, M., Hunt, T. & Karsenti, E. (1990) Nature (London) 346, 379-382]. This conjecture is corroborated by the model, which indicates that sustained oscillations of the limit cycle type can arise in the cascade, provided that a threshold exists in the activation of cdc2 kinase by cyclin and in the activation of cyclin proteolysis by cdc2 kinase. The analysis shows how miototic oscillations may readily arise from time lags associated with these thresholds and from the delayed negative feedback provided by cdc2-induced cyclin degradation. A mechanism for the origin of the thresholds is proposed in terms of the phenomenon of zero-order ultrasensitivity previously described for biochemical systems regulated by covalent modification.

Compartments: cell (size 1) GO:0005623

Species
- Cyclin: symbol C; initial 0.01; UniProt Q4KLA0 ccnc; InterPro IPR006670
- CDC-2 Kinase: symbol M; initial 0.01; UniProt P24033 cdk1-b; UniProt P35567 cdk1-a
- Cyclin Protease: symbol X; initial 0.01; GO:0005680; Reactome REACT_7165.1

Reactions
1. creation of cyclin (production): (nothing) => Cyclin
   rate = cell * vi
   with vi = 0.025
   GO:0006412
2. default degradation of cyclin (degradation): Cyclin => (nothing)
   rate = C * cell * kd
   with kd = 0.01
   GO:0008054
3. cdc2 kinase triggered degration of cyclin (degradation): Cyclin => (nothing)
   modifier: Cyclin Protease (raises the rate)
   rate = C * cell * vd * X * (C + Kd)^(-1)
   with vd = 0.25, Kd = 0.02
   GO:0008054
4. activation of cdc2 kinase (dephosphorylation): (nothing) => CDC-2 Kinase
   rate = cell * (1 + (-1) * M) * V1 * (K1 + (-1) * M + 1)^(-1)
   with K1 = 0.005
   EC 3.1.3.16, GO:0045737, GO:0006470
5. deactivation of cdc2 kinase (phosphorylation): CDC-2 Kinase => (nothing)
   rate = cell * M * V2 * (K2 + M)^(-1)
   with V2 = 1.5, K2 = 0.005
   EC 2.7.10.2, GO:0045736, GO:0006468
6. activation of cyclin protease (phosphorylation): (nothing) => Cyclin Protease
   rate = cell * V3 * (1 + (-1) * X) * (K3 + (-1) * X + 1)^(-1)
   with K3 = 0.005
7. deactivation of cyclin protease (dephosphorylation): Cyclin Protease => (nothing)
   rate = cell * V4 * X * (K4 + X)^(-1)
   with K4 = 0.005, V4 = 0.5

Rules and equations
- V1 = C * VM1 * (C + Kc)^(-1)
- V3 = M * VM3

Parameters
VM1 = 3; VM3 = 1; Kc = 0.5